A-836339
Mus musculus, Comparative Toxicogenomics Database, MeSH C540311

Interactions in context:
- A-836339 binds to and results in increased activity of CNR2 protein (PMID 27194477)

Effects on cell and tissue processes:
- [A-836339 binds to and results in increased activity of CNR2 protein] inhibits the reaction [Colforsin results in increased activation of adenylate cyclase activity], in HEK293 Cells (PMID 27194477)
- [A-836339 binds to and results in increased activity of CNR2 protein] inhibits the reaction [[Colforsin results in increased activation of adenylate cyclase activity] which results in increased abundance of Cyclic AMP], in HEK293 Cells (PMID 27194477)
- [A-836339 binds to and results in increased activity of CNR2 protein] which results in increased adenylate cyclase-inhibiting G protein-coupled acetylcholine receptor signaling pathway, in HEK293 Cells (PMID 27194477)
